MNXR197469: reaction in the MetaNetX namespace

Reaction: (2E)-geranyl diphosphate + deoxyhumulone + dimethylallyl diphosphate = 2 diphosphate + adhyperforin
Mass and charge balanced.

The same reaction in each source database:
- MetaCyc RXN-13549: deoxyhumulone + geranyl diphosphate + prenyl diphosphate + H+ => adhyperforin + 2 diphosphate
